Pathway figure: Schematic diagram demonstrates the summary of the general roles of S100 family proteins in regulating cell function
Paper: S100 proteins as a key immunoregulatory mechanism for NLRP3 inflammasome. Shahinur Acter, et al. Front Immunol. 2025;16(NA). PMC12422935, F2

Caption: The schematic diagram demonstrates the summary of the general roles of S100 family proteins in regulating cell function. Left: S100 family proteins act intracellularly by binding to and modulating the function of a wide range of binding partners, including those involved in regulating cytokine and reactive oxygen species (ROS) production and release, calcium transport (both through directly binding Ca2+ channels and Ca2+ regulators), cell cycle, apoptosis, and adhesion molecule expression, as well binding to cytoskeletal components. Right: Secreted S100 proteins can also act as DAMPs to signal via an array of cell surface receptors. This binding will activate signaling pathways to affect changes in cytokine/ROS production, cell cycle, apoptosis, adhesion molecule expression, and changes in cytoskeletal reorganization and migration
